CLUAP1: pathway-derived functional interactions
Reactome functional interaction network. Organism: Homo sapiens.

- CLUAP1 is functionally linked, without direction, to [same complex, shared input] DYNC2H1, DYNC2I1, DYNC2I2, DYNC2LI1, DYNLL1, DYNLL2, DYNLRB1, DYNLRB2, IFT122, IFT140, IFT172, IFT20, IFT22, IFT25, IFT27, IFT43, IFT46, IFT52, IFT56, IFT57, IFT70B, IFT74, IFT80, IFT81, IFT88, KIF3A, KIF3B, KIF3C, KIFAP3, TRAF3IP1, TTC21B, WDR19, WDR35.